PLAGL2
Type: protein
Organism: Homo sapiens
Identifier: Q9UPG8
Protein name: Zinc finger protein PLAGL2

Curated causal relations that act on it:
EP300 (Histone acetyltransferase p300) up-regulates PLAGL2 by acetylation.
  Evidence (PMID 16207715; Homo sapiens): Plag1 and plagl2 are also regulated by acetylation. They are acetylated and activated by p300 and deacetylated and repressed by hdac7.

HDAC7 (Histone deacetylase 7) down-regulates PLAGL2 by deacetylation.
  Evidence (PMID 16207715; Homo sapiens): Plag1 and plagl2 are also regulated by acetylation. They are acetylated and activated by p300 and deacetylated and repressed by hdac7.